HctB, Fatty acyl halogenase (MITE MITE0000405; uniprot Q1EDB4, genpept AAY42394.1)

Organism: Lyngbya majuscula
Cluster: hectochlorin (MIBiG BGC0001000)
Cofactors: a-Ketoglutaric acid, Fe
Mononuclear non-heme iron enzyme with high substrate- and reaction promiscuity, including halogenation (Cl, Br), oxygenation, and vinyl-chloride formation. Consists of unusual three-domain structure with N-terminal catalytic halogenase domain, an ACBP, and an substrate-anchoring ACP.

Reaction 1: halogenation. Bicyclic halogenation through C5 radical intermediate product in the hectochlorin biosynthetic pathway.
  *SC(=O)CCCCC => *SC(=O)CCCC(C)(Cl)Cl (C5 dichlorination of fatty acyl substrate.) [intermediate]
  reaction SMARTS: [*]-[#16:2]-[#6:3](=[#8:9])-[#6:4]-[#6:5]-[#6:6]-[#6:7]-[#6:8]>>[*]-[#16:2]-[#6:3](=[#8:9])-[#6:4]-[#6:5]-[#6:6]-[#6:7](-[Cl])(-[Cl])-[#6:8]
  evidence: Heterologous expression, In vitro assay; doi:10.1002/cbic.201300345
Reaction 2: dehydrogenation, halogenation. Bicyclic halogenation and dehydrogenation through C5 radical intermediate product  in the hectochlorin biosynthetic pathway.
  *SC(=O)CCCCC => *SC(=O)CCC=C(C)Cl (Single C5 chlorination and C4, C5 dehydrogenation resulting in a vinyl-chloride product of fatty acyl substrate.) [intermediate]
  reaction SMARTS: [*]-[#16:2]-[#6:3](=[#8:9])-[#6:4]-[#6:5]-[#6:6]-[#6:7]-[#6:8]>>[*]-[#16:2]-[#6:3](=[#8:9])-[#6:4]-[#6:5]-[#6:6]=[#6:7](-[Cl])-[#6:8]
  evidence: Heterologous expression, In vitro assay; doi:10.1002/cbic.201300345
Reaction 3: monooxygenation, oxidation. Bicyclic monooxygenation through C5 radical intermediate product  in the hectochlorin biosynthetic pathway.
  *SC(=O)CCCCC => *SC(=O)CCCC(C)=O (C5 monoxygenation of fatty acyl substrate, resulting in keto-moiety.) [intermediate]
  reaction SMARTS: [*]-[#16:2]-[#6:3](=[#8:9])-[#6:4]-[#6:5]-[#6:6]-[#6:7]-[#6:8]>>[*]-[#16:2]-[#6:3](=[#8:9])-[#6:4]-[#6:5]-[#6:6]-[#6:7](=[#8])-[#6:8]
  evidence: Heterologous expression, In vitro assay; doi:10.1002/cbic.201300345

References: doi:10.1002/cbic.201300345